arginine transport system substrate-binding protein
KEGG ortholog K09997
Symbol: artI

## Pathways
  ABC transporters (map02010)

## Functional classification
  KEGG Orthology (KO) > Brite Hierarchies > Protein families: signaling and cellular processes > Transporters
  Transporters > ABC transporters, prokaryotic type > Phosphate and amino acid transporters > Arginine transporter

## Genes in model organisms
  Escherichia coli K-12 MG1655: artI

## Cross-references
  COG: COG0834
  TC: 3.A.1.3.3

## References
  Walshaw DL et al. Distribution of a sub-class of bacterial ABC polar amino acid transporter and identification of an N-terminal region involved in solute specificity. FEBS Lett 414:397-401 (1997) PMID:9315727
  Wissenbach U et al. A third periplasmic transport system for L-arginine in Escherichia coli: molecular characterization of the artPIQMJ genes, arginine binding and transport. Mol Microbiol 17:675-86 (1995) PMID:8801422
